Alternate Carbon source in Escherichia coli HS
Subsystem of iEcHS_1320, a genome-scale metabolic model of Escherichia coli HS. It holds 3 reactions and 5 genes.

1. D Galactosamine transport via PEPPyr  periplasm (GALAMPTSpp)
   D Galactosamine [periplasm] + Phosphoenolpyruvate [cytosol] => D Galactosamine 6 phosphate [cytosol] + Pyruvate [cytosol]
   Genes: agaF [EcHS_A3326] and agaB [EcHS_A3330] and agaC [EcHS_A3331] and agaD [EcHS_A3332]

2. N Acetyl D Galactosamine 6 phosphate isomerase (GALAM6PISO), EC 5.3.1.-
   D Galactosamine 6 phosphate + H2O => Ammonium + D-Tagatose 6-phosphate  (cytosol)
   Genes: agaI [EcHS_A3333]

3. D Galactosamine 6 phosphate isomerase (ACGAL6PISO)
   N Acetyl D galactosamine 6 phosphate + H2O => D Galactosamine 6 phosphate + Ammonium  (cytosol)
   Genes: agaI [EcHS_A3333]